Organism: Homo sapiens

Complexes listed under this subunit:
- [this subunit] x2 [PDB; PDB:8xc5, PDB:7p6r]

Subunit: GP2